Organism: Pseudoalteromonas translucida (strain TAC 125)

Sub-pathway: 3-deoxy-D-manno-octulosonate from D-ribulose 5-phosphate
Step 2 of 3: 2-dehydro-3-deoxyphosphooctonate aldolase, gene kdsA (PSHAa1063), UniProt Q3IK90, EC 2.5.1.55
  D-arabinose 5-phosphate + phosphoenolpyruvate + H2O = 3-deoxy-alpha-D-manno-2-octulosonate-8-phosphate + phosphate [RHEA:14053]
  Location: Cytoplasm
  Evidence for the pathway: by sequence model

Pathway: 3-deoxy-D-manno-octulosonate biosynthesis (carbohydrate biosynthesis) in Pseudoalteromonas translucida (strain TAC 125).
